A biochemical reaction

## Equation
Acetaldehyde <=> Acetylene + H2O

## Compounds
  H2O (C00001, H2O)
  Acetaldehyde (C00084, C2H4O)
  Acetylene (C01548, C2H2)

## Substrate-product pairs
  Acetaldehyde / Acetylene (RC01346)

## Pathways
  Chloroalkane and chloroalkene degradation (map00625)
  Microbial metabolism in diverse environments (map01120)

Name of this reaction: acetaldehyde hydro-lyase
KEGG reaction R05380

## Enzymes
  acetylene hydratase (EC 4.2.1.112)

## Orthologs
  acetylene hydratase (ahy, K20625)

## Cross-references
  RHEA: 17888
